3',5'-Dihydroxyflavanone (cpd11258) in ModelSEED biochemistry

formula C15H12O4, charge 0, mass 256.0; SMILES O=C1CC(c2cc(O)cc(O)c2)Oc2ccccc21; InChIKey YXVJURFKQBTAEY-UHFFFAOYSA-N

KEGG C15609

Formed in:
- NADPH + O2 + H+ + 3'-Hydroxyflavanone => H2O + NADP + 3',5'-Dihydroxyflavanone (rxn05098, EC 1.14.13.88)
- 2 NADPH + 2 O2 + 2 H+ + Flavanone => 2 H2O + 2 NADP + 3',5'-Dihydroxyflavanone (rxn39989)